3-deoxy-D-manno-octulosonate biosynthesis in Desulfatibacillum aliphaticivorans

Class: Carbohydrate biosynthesis

Sub-pathway: 3-deoxy-D-manno-octulosonate from D-ribulose 5-phosphate
Step 2 of 3: 2-dehydro-3-deoxyphosphooctonate aldolase, gene kdsA (Dalk_1366), UniProt B8F9X0, EC 2.5.1.55
  D-arabinose 5-phosphate + phosphoenolpyruvate + H2O = 3-deoxy-alpha-D-manno-2-octulosonate-8-phosphate + phosphate [RHEA:14053]
  Location: Cytoplasm
  Evidence for the pathway: by sequence model
